Organism: Homo sapiens
Category: Metabolic

Compounds and other labels in the diagram:
Amino acids; Protein

Pathway: Passalora fulva Drug Metabolism (SMP0128657)